tmod4 (ZFIN:ZDB-GENE-991019-9)
Organism: Danio rerio
Type: Gene Ontology causal activity model

Annotated activities:
- tmod4 acts causally upstream of or within skeletal myofibril assembly [PMID 25288681]